Caption: Synthesis and salvage of pyrimidines.In green, the central pyrimidine pathway for biosynthesis. The specific pathway for cytosine derivatives is in red. The dotted arrows mark catabolism. Additional routes are shown with dashed lines: purple for lipid synthesis and green for protein glycosylation. In blue we have shown the key enzyme which allows the recycling of pyrimidines via uracil. The parallel pathway for cytosine has not been discovered in any organism to date. [Correction statement added on 08 May 2020 after first online publication: Figure 2 has been corrected in this version.]
Paper: Cytosine drives evolution of SARS‐CoV‐2 . Antoine Danchin, et al. Environ Microbiol. 2020 Apr 27 ;22(6):1977-1985. PMC7262064, F2
Pathway figure: Cytosine drives evolution of SARS‐CoV‐2
